MNXR165118: reaction in the MetaNetX namespace

Reaction: 2-oxoglutarate (MNXM1368744) + O2 (MNXM735438) + N-(7'-carboxy-7'-demethylgeranyl)-L-glutamate (MNXM819528) = CO2 (MNXM13) + succinate (MNXM25) + isodomoate A (MNXM57916) + H2O (WATER)
Mass and charge balanced.
Compounds:
- 2-oxoglutarate (MNXM1368744; chebi:16810), C5H4O5, charge -2, SMILES O=C([O-])CCC(=O)C(=O)[O-]
- O2 (MNXM735438; chebi:15379), O2, charge 0, SMILES O=O
- N-(7'-carboxy-7'-demethylgeranyl)-L-glutamate (MNXM819528; chebi:172366), C15H21NO6, charge -2, SMILES C/C(=C\C[NH2+][C@@H](CCC(=O)[O-])C(=O)[O-])CC/C=C(\C)C(=O)[O-]
- CO2 (MNXM13; chebi:16526), CO2, charge 0, SMILES O=C=O
- succinate (MNXM25; chebi:30031), C4H4O4, charge -2, SMILES O=C([O-])CCC(=O)[O-]
- isodomoate A (MNXM57916; chebi:172367), C15H19NO6, charge -2, SMILES C/C(=C/C/C=C(\C)C(=O)[O-])[C@H]1C[NH2+][C@H](C(=O)[O-])[C@H]1CC(=O)[O-]
- H2O (WATER; mnx:WATER), H2O, charge 0, SMILES [H]O[H]
EC numbers: 1.14.11

The same reaction in each source database:
- MetaCyc RXN-20871: N-(7'-carboxy-7'-demethylgeranyl)-L-glutamate + dioxygen + 2-oxoglutarate => isodomoic acid A + succinate + CO2 + H2O
- Rhea 68172: N-(7'-carboxy-7'-demethylgeranyl)-L-glutamate + 2-oxoglutarate + O2 = isodomoate A + succinate + CO2 + H2O
